Operon: acnA
Organism: Escherichia coli K-12 MG1655
Source: RegulonDB 14.5
Location: 1335572-1338506, forward strand
Promoter sequences: the transcription start is the capital letter

Genes in order:
1. ymiC (b4741): protein YmiC
2. acnA (b1276): aconitate hydratase 1

Transcription units:
- acnA, from promoter acnAp3, start -4 from acnA, sequence gttatctttaatattcaccctgaagagaatcagggcttcgcaaccctgtcattaaggaggAgctatgtcgtcaaccctacg. Weak evidence, PMID 32385082.
- ymiC, acnA, from promoter ymiCp (sigma38), start -148 from ymiC, sequence aatgttccgtcgttattccagacgactggcaactaacatcgcagcagcaagcctttatagAactgtttgctgaagatgatc. Strong evidence, PMID 9421904, 12889026, 11470373.
- acnA, from promoter acnAp2 (sigma70), start -50 from acnA, sequence tcttttatcaatttgggttgttatcaaatcgttacgcgatgtttgtgttatctttaatatTcaccctgaagagaatcaggg; activated by SoxS, MarA, Rob, Cra, CRP-cyclic-AMP, ppGpp; repressed by FNR, ArcA-phosphorylated. Strong evidence, PMID 9421904, 12889026, 11470373, 32385082.
- ymiC, acnA, from promoter acnAp1 (sigma70), start -148 from ymiC, sequence aatgttccgtcgttattccagacgactggcaactaacatcgcagcagcaagcctttatagAactgtttgctgaagatgatc. Strong evidence, PMID 9421904, 12889026, 11470373.
